References for The Pore-forming PNC-27 Peptide of 32 aas from the p53 Tumor Suppressor Protein (PNC-27) Family (TC 1.C.110)

Puja, R., S. Dutta, and K. Bose. (2023). Elucidating the interaction of C-terminal domain of Vaccinia-Related Kinase 2A (VRK2A) with B-cell lymphoma-extra Large (Bcl-xL) to decipher its anti-apoptotic role in cancer. Biochem. J. 480: 1871-1885.
Sarafraz-Yazdi, E., S. Mumin, D. Cheung, D. Fridman, B. Lin, L. Wong, R. Rosal, R. Rudolph, M. Frenkel, A. Thadi, W.F. Morano, W.B. Bowne, M.R. Pincus, and J. Michl. (2022). PNC-27, a Chimeric p53-Penetratin Peptide Binds to HDM-2 in a p53 Peptide-like Structure, Induces Selective Membrane-Pore Formation and Leads to Cancer Cell Lysis. Biomedicines 10:.
Sookraj, K.A., W.B. Bowne, V. Adler, E. Sarafraz-Yazdi, J. Michl, and M.R. Pincus. (2010). The anti-cancer peptide, PNC-27, induces tumor cell lysis as the intact peptide. Cancer Chemother Pharmacol 66: 325-331.
Thadi, A., E.M. Gleeson, M. Khalili, M.F. Shaikh, E. Goldstein, W.F. Morano, L.M. Daniels, N. Grandhi, H. Glatthorn, S.D. Richard, P.M. Campbell, E. Sarafraz-Yazdi, M.R. Pincus, and W.B. Bowne. (2020). Anti-Cancer Tumor Cell Necrosis of Epithelial Ovarian Cancer Cell Lines Depends on High Expression of HDM-2 Protein in Their Membranes. Ann Clin Lab Sci 50: 611-624.
Wang, Y.F., Y.D. Wang, S. Gao, and W. Sun. (2024). Implications of p53 in mitochondrial dysfunction and Parkinson's disease. Int J. Neurosci. 134: 906-917.